Potassium Dichromate
Bos taurus, Comparative Toxicogenomics Database, MeSH D011192

Interactions in context:
- Edetic Acid inhibits the reaction [[Potassium Dichromate co-treated with Adenosine Triphosphate] results in increased phosphorylation of ALB protein] (PMID 16335795)
- [Potassium Dichromate co-treated with Adenosine Triphosphate] results in increased phosphorylation of ALB protein (PMID 16335795)
